plata_orig_xml (BioModels MODEL2408040005): Lipids
Organism: an unnamed organism
10 reactions.

- Lipid <-> Decanoate n C100 + Dodecanoate n C120 + Hexadecanoate n C160 + Hexadecenoate n C161 + Hexanoate n C60 + octadecanoate n C180 + octadecenoate n C181 + octanoate n C80 + tetradecanoate n C140 + tetradecenoate n C141 in the cytoplasm. lipid1, no gene assigned.
- phosphatidylethanolamine <-> phosphatidylethanolamine didodecanoyl n C120 + phosphatidylethanolamine ditetradecanoyl n C140 + phosphatidylethanolamine ditetradec 7 enoyl n C141 + phosphatidylethanolamine dihexadecanoyl n C160 + phosphatidylethanolamine dihexadec 9enoyl n C161 + phosphatidylethanolamine dioctadecanoyl n C180 + phosphatidylethanolamine dioctadec 11 enoyl n C181 in the extracellular. lipid10, no gene assigned.
- LipidCoa <-> Decanoyl CoA n C100CoA + Dodecanoyl CoA n C120CoA + Hexadecenoyl CoA n C161CoA + Hexanoyl CoA n C60CoA + Octanoyl CoA n C80CoA + Octadecenoyl CoA n C181CoA + Palmitoyl CoA n C160CoA + Stearoyl CoA n C180CoA + Tetradecanoyl CoA n C140CoA + Tetradecenoyl CoA n C141CoA in the cytoplasm. lipid2, no gene assigned.
- diacylglycerol <-> 1 2 Diacyl sn glycerol didodecanoyl n C120 + 1 2 Diacyl sn glycerol ditetradecanoyl n C140 + 1 2 Diacyl sn glycerol ditetradec 7 enoyl n C141 + 1 2 Diacyl sn glycerol dihexadecanoyl n C160 + 1 2 Diacyl sn glycerol dihexadec 9 enoyl n C161 + 1 2 Diacyl sn glycerol dioctadecanoyl n C180 + 1 2 Diacyl sn glycerol dioctadec 11 enoyl n C181 in the cytoplasm. lipid3, no gene assigned.
- CDPdiacylglycerol <-> CDP 1 2 didodecanoylglycerol + CDP 1 2 dihexadec 9 enoylglycerol + CDP 1 2 dihexadecanoylglycerol + CDP 1 2 dioctadec 11 enoylglycerol + CDP 1 2 dioctadecanoylglycerol + CDP 1 2 ditetradec 7 enoylglycerol + CDP 1 2 ditetradecanoylglycerol in the cytoplasm. lipid4, no gene assigned.
- phosphatidylethanolamine <-> phosphatidylethanolamine didodecanoyl n C120 + phosphatidylethanolamine ditetradecanoyl n C140 + phosphatidylethanolamine ditetradec 7 enoyl n C141 + phosphatidylethanolamine dihexadecanoyl n C160 + phosphatidylethanolamine dihexadec 9enoyl n C161 + phosphatidylethanolamine dioctadecanoyl n C180 + phosphatidylethanolamine dioctadec 11 enoyl n C181 in the cytoplasm. lipid5, no gene assigned.
- Lipid <-> Decanoate n C100 + Dodecanoate n C120 + Hexadecanoate n C160 + Hexadecenoate n C161 + Hexanoate n C60 + octadecanoate n C180 + octadecenoate n C181 + octanoate n C80 + tetradecanoate n C140 + tetradecenoate n C141 in the extracellular. lipid6, no gene assigned.
- LipidCoa <-> Decanoyl CoA n C100CoA + Dodecanoyl CoA n C120CoA + Hexadecenoyl CoA n C161CoA + Hexanoyl CoA n C60CoA + Octanoyl CoA n C80CoA + Octadecenoyl CoA n C181CoA + Palmitoyl CoA n C160CoA + Stearoyl CoA n C180CoA + Tetradecanoyl CoA n C140CoA + Tetradecenoyl CoA n C141CoA in the extracellular. lipid7, no gene assigned.
- diacylglycerol <-> 1 2 Diacyl sn glycerol didodecanoyl n C120 + 1 2 Diacyl sn glycerol ditetradecanoyl n C140 + 1 2 Diacyl sn glycerol ditetradec 7 enoyl n C141 + 1 2 Diacyl sn glycerol dihexadecanoyl n C160 + 1 2 Diacyl sn glycerol dihexadec 9 enoyl n C161 + 1 2 Diacyl sn glycerol dioctadecanoyl n C180 + 1 2 Diacyl sn glycerol dioctadec 11 enoyl n C181 in the extracellular. lipid8, no gene assigned.
- CDPdiacylglycerol <-> CDP 1 2 didodecanoylglycerol + CDP 1 2 dihexadec 9 enoylglycerol + CDP 1 2 dihexadecanoylglycerol + CDP 1 2 dioctadec 11 enoylglycerol + CDP 1 2 dioctadecanoylglycerol + CDP 1 2 ditetradec 7 enoylglycerol + CDP 1 2 ditetradecanoylglycerol in the extracellular. lipid9, no gene assigned.